alpha-D-Glc-(1->3)-[L-alpha-D-Hep-(1->7)]-L-alpha-D-Hep-(1->3)-4-O-PO3(2-)-L-alpha-D-Hep-(1->5)-[alpha-Kdo-(2->4)]-alpha-Kdo-(2->6)-lipid A (cpd40119) in ModelSEED biochemistry

formula C137H241N2O65P3, charge -8; SMILES CCCCCCCCCCCCCC(=O)O[C@H](CCCCCCCCCCC)CC(=O)O[C@@H]1[C@@H](NC(=O)C[C@@H](CCCCCCCCCCC)OC(=O)CCCCCCCCCCC)[C@H](OC[C@H]2O[C@H](OP(=O)([O-])[O-])[C@H](NC(=O)C[C@H](O)CCCCCCCCCCC)[C@@H](OC(=O)C[C@H](O)CCCCCCCCCCC)[C@@H]2O)O[C@H](CO[C@]2(C(=O)[O-])C[C@@H](O[C@]3(C(=O)[O-])C[C@@H](O)[C@@H](O)[C@@H]([C@H](O)CO)O3)[C@@H](O[C@H]3O[C@H]([C@@H](O)CO)[C@@H](OP(=O)([O-])[O-])[C@H](O[C@H]4O[C@H]([C@@H](O)CO[C@H]5O[C@H]([C@@H](O)CO)[C@@H](O)[C@H](O)[C@@H]5O)[C@@H](O)[C@H](O[C@H]5O[C@H](CO)[C@@H](O)[C@H](O)[C@H]5O)[C@@H]4O)[C@@H]3O)[C@@H]([C@H](O)CO)O2)[C@H]1OP(=O)([O-])[O-]; InChIKey QHKUHEQURQLSFA-WAOODQFWSA-F

Synonyms: glucosyl-heptosyl3-KDO2-lipid A-phosphate(8-)

ChEBI 61999

Formed in:
- ADP-L-glycero-D-manno-heptose + alpha-D-Glc-(1->3)-L-alpha-D-Hep-(1->3)-4-O-PO3(2-)-L-alpha-D-Hep-(1->5)-[alpha-Kdo-(2->4)]-alpha-Kdo-(2->6)-lipid A => ADP + H+ + alpha-D-Glc-(1->3)-[L-alpha-D-Hep-(1->7)]-L-alpha-D-Hep-(1->3)-4-O-PO3(2-)-L-alpha-D-Hep-(1->5)-[alpha-Kdo-(2->4)]-alpha-Kdo-(2->6)-lipid A (rxn49918)
Consumed in:
- ATP + alpha-D-Glc-(1->3)-[L-alpha-D-Hep-(1->7)]-L-alpha-D-Hep-(1->3)-4-O-PO3(2-)-L-alpha-D-Hep-(1->5)-[alpha-Kdo-(2->4)]-alpha-Kdo-(2->6)-lipid A => ADP + H+ + alpha-D-Glc-(1->3)-[L-alpha-D-Hep-(1->7)]-4-O-PO3(2-)-L-alpha-D-Hep-(1->3)-4-O-PO3(2-)-L-alpha-D-Hep-(1->5)-[alpha-Kdo-(2->4)]-alpha-Kdo-(2->6)-lipid A (rxn49919)